Reaction: GDP-L-fucose + G00014 <=> GDP + G10770
KEGG reaction R09319

## Equation
GDP-L-fucose + G00014 <=> GDP + G10770

## Pathways
- Various types of N-glycan biosynthesis (map00513)
- Metabolic pathways (map01100)

## Enzymes
- glycoprotein 6-alpha-L-fucosyltransferase (EC 2.4.1.68)

## Orthologs
- glycoprotein 6-alpha-L-fucosyltransferase (FUT8, K00717): human FUT8
